MNXR144856: Mannose-inositol phosphorylceramide, ceramide-2 (26C) phospholipase C

Reaction: 100 mannosylinositol-1-phosphate + 100 N-hexacosanoyl-(4R)-hydroxysphinganine = mannose-inositol phosphorylceramide, ceramide-2 (26C), yeast-specific + 100 H2O
Not balanced or not checked.
Compounds:
- mannosylinositol-1-phosphate (MNXM61129; chebi:139147), C12H21O14P, charge -2, SMILES O=P([O-])([O-])O[C@@H]1[C@H](O)[C@H](O)[C@@H](O)[C@H](O)[C@H]1OC1O[C@H](CO)[C@@H](O)[C@H](O)[C@@H]1O
- N-hexacosanoyl-(4R)-hydroxysphinganine (MNXM63797; chebi:52980), C44H89NO4, charge 0, SMILES CCCCCCCCCCCCCCCCCCCCCCCCCC(=O)N[C@@H](CO)[C@H](O)[C@H](O)CCCCCCCCCCCCCC
- mannose-inositol phosphorylceramide, ceramide-2 (26C), yeast-specific (MNXM8861; seedM:cpd15262)
- H2O (WATER; mnx:WATER), H2O, charge 0, SMILES [H]O[H]

The same reaction in each source database:
- ModelSEED rxn13356 (Mannose-inositol phosphorylceramide, ceramide-2 (26C) phospholipase C; MIPC226PLC_SC): H2O + 0.01 mannose-inositol phosphorylceramide, ceramide-2 (26C), yeast-specific = H+ + Ceramide-2 Phytosphingosine:n-C26:0) + mannose-1D-myo-Inositol 1-phosphate
